Correlation Between MicroRNAs and Diabetic Retinopathy
The Correlation Between MicroRNAs and Diabetic Retinopathy. Xin Zhao, et al. Front Immunol. 2022;13:941982. PMC9358975, F1

Mechanism of action of MiRNAs in DR inflammation, oxidative stress and neurodegeneration. (A) Mechanism of action of MiRNAs in DR inflammation. The targeting of miR-30a to CCL2 in retina enhances the phagocytosis of microglia in the retina. MiR-15a and miR-16 can inhibit the proinflammatory signaling pathway and stasis of retinal white blood cells in DR by inhibiting IL-1β, CD45, TNF-α and NF-κB. MiR-27a involves in the inflammatory response of DR by targeting TLR4 to stimulate the production of TNF-α and IL-1β as well as pro-inflammatory proteins including cyclooxygenase-2 and inducible nitric oxide synthase. The up-regulation of MiR-455-5p significantly attenuated the HG-stimulated inflammatory response by inhibiting the release of inflammatory cytokines, such as IL-6, IL-1β and TNF-α in ARPE-19 cells. (B) Mechanism of action of MiRNAs in the oxidative stress of DR. The overexpression of MiRNA-145 can reduce the levels of ROS and malondialdehyde (MDA) in cells, and increase the activity of superoxide dismutase, thus reducing hyperglycemia-induced oxidative stress and retinal endothelial cell apoptosis. MiRNA-383 can promote the production of ROS and induce apoptosis by increasing the expression of peroxidase redoxin 3 (PRDX3) and Bax/Bcl2. MiR-183 activates PI3K/Akt/VEGF signaling pathway, and increases CD34, endothelial nitric oxide synthase (eNOS) and ROS. MiR-27 inhibits Nox 2 signaling pathway by down-regulating P13K/AKT/mTOR, thus reducing the production of ROS. (C) Mechanism of action of MiRNAs in the neural degeneration of DR. MiR-495 affects the transmission of PTEN/Akt signal by targeting Notch1 and aggravates the damage to ganglion cells. MiR-34a promotes mitochondrial dysfunction and retinal microvascular endothelial cell senescence by inhibiting SIRT1/PGC-1α axis and mitochondrial antioxidants TrxR2 and SOD2. MiR-451a protects mitochondrial function through down-regulation and activation of transcription factor 2 (ATF2) and its downstream target genes CyclinA1, CyclinD1 and MMP2. The up-regulation of miR-486-3P can protect Müller cells in the HG state from oxidative stress, inflammation and apoptosis by inhibiting TLR4/NF-kB axis.

Possible Homo sapiens genes, matched automatically to the figure's text: NEB, NOTCH1, CCNA1, ATF4, CYC1, MMP21
